Pathway figure: High-mobility group box 1 (HMGB1) in COVID-19: extrapolation of dangerous liaisons
Paper: High-mobility group box 1 (HMGB1) in COVID-19: extrapolation of dangerous liaisons. Hayder M. Al-kuraishy, et al. Inflammopharmacology. 2022;30(3):811-820. PMC9040700, F2
Candidate Homo sapiens genes, from OCR of the figure and alias matching: NLRP3, STAT1, TLR2, ACE2

Caption: SARS-CoV-2-induced ALI/ARDS: SARS-CoV-2 infection leads to activation release of extracellular high-mobility group box 1 (HMGB1) through down-regulation of ACE2, and activation of NLRP3 inflammasome, autophagy and TLR2/TLR4. HMGB1 activates TLR2, TLR4, RAGE receptors and mitogen-activated protein kinase (MAPK), provoke activation of NF-κB signaling pathway, which induces NETs formation, thrombosis and cytokine storm. These inflammatory mediators cause acute lung injury (ALI) and acute respiratory distress syndrome (ARDS)
